Cefazolin
Homo sapiens, Comparative Toxicogenomics Database, MeSH D002437

Cefazolin affects the expression of mRNA:
- HLA-DOA, HLA-G (PMID 25811541)

Cefazolin results in decreased activity of protein:
- DHFR (PMID 25418905)

Interactions in context:
- SLC22A8 protein results in increased uptake of Cefazolin (PMID 16098483)
